EC 3.6.1.5: apyrase

Other names: adenosine diphosphatase; ADPase; ATP-diphosphatase; ATP-diphosphohydrolase
Class: Hydrolases (EC 3.-.-.-) > Acting on acid anhydrides (EC 3.6.-.-) > In phosphorus-containing anhydrides (EC 3.6.1.-)
Reaction catalysed:
- a ribonucleoside 5'-triphosphate + 2 H2O = a ribonucleoside 5'-phosphate + 2 phosphate + 2 H(+)
Rhea reactions: a ribonucleoside 5'-triphosphate + 2 H2O = a ribonucleoside 5'-phosphate + 2 phosphate + 2 H(+) (RHEA:36795); a 2'-deoxyribonucleoside 5'-triphosphate + 2 H2O = a 2'-deoxyribonucleoside 5'-phosphate + 2 phosphate + 2 H(+) (RHEA:64912)
Comments:
- Apyrases are active against both di- and triphosphate nucleotides (NDPs and NTPs) and hydrolyze NTPs to nucleotide monophosphates (NMPs) in two distinct successive phosphate-releasing steps, with NDPs as intermediates.
- They differ from ATPases, which specifically hydrolyze ATP, by hydrolyzing both ATP and ADP.
- Most of the ecto-ATPases that occur on the cell surface and hydrolyze extracellular nucleotides belong to this enzyme family.
Cofactors recorded on its proteins: Ca(2+) (32), Mg(2+) (19), a divalent metal cation (4), Mn(2+) (3)
Pathways recorded on its proteins:
- Protein modification; protein glycosylation (2)

Swiss-Prot proteins (37 in 19 organisms):
- Aedes aegypti (Yellowfever mosquito) (Culex aegypti): APY (P50635)
- Aedes albopictus (Asian tiger mosquito) (Stegomyia albopicta): APY (E0D877)
- Anopheles gambiae (African malaria mosquito): AgaP_AGAP011026 (Q5TVM9)
- Arabidopsis thaliana (Mouse-ear cress): APY1 (Q9SQG2), APY2 (Q9SPM5), APY3 (Q9XI62), APY4 (Q8H1D8), APY5 (Q6NQA8), APY6 (O80612), APY7 (F4JSH1)
- Bos taurus (Bovine): ENTPD1 (O18956), ENTPD8 (A0JND9)
- Cimex lectularius (Bed bug) (Acanthia lectularia): APY (O96559)
- Gallus gallus (Chicken): ENTPD2 (P79784), ENTPD8 (O93295)
- Glossina morsitans morsitans (Savannah tsetse fly): Q95P65
- Homo sapiens (Human): ENTPD1 (P49961), ENTPD2 (Q9Y5L3), ENTPD3 (O75355), ENTPD8 (Q5MY95)
- Mus musculus (Mouse): Entpd1 (P55772), Entpd2 (O55026), Entpd3 (Q8BFW6), Entpd8 (Q8K0L2)
- Oryza sativa subsp. japonica (Rice): APY1 (Q8H7L6), APY2 (Q6Z4P2), APY3 (Q2QYE1)
- Phlebotomus duboscqi (Sandfly): APY (Q06K77)
- Phlebotomus papatasi (Sandfly): APY (Q9GTP7)
- Rattus norvegicus (Rat): Entpd1 (P97687), Entpd2 (O35795), Entpd8 (Q5DRK1)
- Saccharomyces cerevisiae (strain ATCC 204508 / S288c) (Baker's yeast): YND1 (P40009)
- Schizosaccharomyces pombe (strain 972 / ATCC 24843) (Fission yeast): ynd1 (Q9USP2)
- Solanum tuberosum (Potato): RROP1 (P80595)
- Sus scrofa (Pig): ENTPD1 (Q9MYU4)
- Tabanus yao (Horsefly): APY (B3A0N5)
